MNXR151612: Model-specific reaction, involved in the elongation of fatty acids

Reaction: trans-2-C16-CoA (MNXM5956) = 3-hydroxy-C16-CoA (MNXM6805)
Not balanced or not checked.
Compounds:
- trans-2-C16-CoA (MNXM5956; seedM:cpd16834)
- 3-hydroxy-C16-CoA (MNXM6805; seedM:cpd16770)

The same reaction in each source database:
- ModelSEED rxn13164 (Model-specific reaction, involved in the elongation of fatty acids; Uelo_2): 3-hydroxy-C16-CoA = trans-2-C16-CoA
